Source: MetaCyc pathway diagram

Processes:
1. L-rhamnopyranose => L-rhamnofuranose
2. L-rhamnofuranose + NAD+ <=> NADH + L-rhamnono-1,4-lactone + H+
   catalysed by: NAD(P)+-dependent L-rhamnose 1-dehydrogenase; NAD+-dependent L-rhamnose 1-dehydrogenase (inhibited by Co2+, Mg2+, iodoacetate, Cu2+, p-mercuribenzoate, EDTA, Zn2+); NAD+-dependent L-rhamnose 1-dehydrogenase
3. L-rhamnofuranose + NAD(P)+ => L-rhamnono-1,4-lactone + NAD(P)H + H+
   catalysed by: NAD(P)+-dependent L-rhamnose 1-dehydrogenase
4. H2O + L-rhamnono-1,4-lactone => L-rhamnonate + H+
   catalysed by: L-rhamnono-γ-lactonase (inhibited by Zn2+, Cu2+, Fe2+)
5. L-rhamnonate => 2-dehydro-3-deoxy-L-rhamnonate + H2O
   catalysed by: RhmD; L-rhamnoate dehydratase; L-rhamnonate dehydratase
6. NAD+ + 2-dehydro-3-deoxy-L-rhamnonate => H+ + 2,4-didehydro-3-deoxy-L-rhamnonate + NADH
   catalysed by: 2-dehydro-3-deoxy-L-rhamnonate dehydrogenase
7. H2O + 2,4-didehydro-3-deoxy-L-rhamnonate => pyruvate + H+ + (S)-lactate
   catalysed by: L-2,4-diketo-3-deoxyrhamnonate hydrolase

The pathway described above is: L-rhamnose degradation III

Identifier: PWY-6714
